# glycyl-tRNA synthetase alpha chain
KEGG ortholog K01878
Symbol: glyQ
EC: 6.1.1.14

[Reactions catalysed]
* ATP + Glycine + tRNA(Gly) <=> AMP + Diphosphate + Glycyl-tRNA(Gly) (R03654)

[Pathways]
* Aminoacyl-tRNA biosynthesis (map00970)

[Functional classification]
* KEGG Orthology (KO) > Brite Hierarchies > Protein families: metabolism > Amino acid related enzymes
* KEGG Orthology (KO) > Brite Hierarchies > Protein families: genetic information processing > Transfer RNA biogenesis
* Enzymes > 6. Ligases > 6.1  Forming carbon-oxygen bonds > 6.1.1  Ligases forming aminoacyl-tRNA and related compounds > 6.1.1.14  glycine---tRNA ligase
* Amino acid related enzymes > Aminoacyl-tRNA synthetase > Class II (C/G)
* Transfer RNA biogenesis > Prokaryotic type > Aminoacyl-tRNA synthetases (AARSs) > Other AARSs
* Aminoacyl-tRNA synthetases [br01613.html] > Aminoacyl-tRNA synthetases in prokaryotes and eukaryotes

[Genes in model organisms]
* Escherichia coli K-12 MG1655: glyQ
* Bacillus subtilis subsp. subtilis 168: glyQ
* Pseudomonas aeruginosa PAO1: glyQ
* Synechocystis sp. PCC 6803: glyQ

[Cross-references]
* COG: COG0752
* GO: 0004820

[References]
* Mazauric MH et al. An example of non-conservation of oligomeric structure in prokaryotic aminoacyl-tRNA synthetases. Biochemical and structural properties of glycyl-tRNA synthetase from Thermus thermophilus. Eur J Biochem 241:814-26 (1996) PMID:8944770
* Webster TA et al. Primary structures of both subunits of Escherichia coli glycyl-tRNA synthetase. J Biol Chem 258:10637-41 (1983) PMID:6309809
